Organism: Homo sapiens
Source: ICELLNET, functional category of intercellular communication
Parent category: receptor

Members (5):
1. CD2, CD244, CD84, SLAMF1, SLAMF6

Category: slam